EC 2.1.1.224: 23S rRNA (adenine2503-C8)-methyltransferase (BRENDA) (part 2 of 2)
Reaction: 2 S-adenosyl-L-methionine + adenine2503 in 23S rRNA + 2 reduced [2Fe-2S] ferredoxin = S-adenosyl-L-homocysteine + L-methionine + 5'-deoxyadenosine + 8-methyladenine2503 in 23S rRNA + 2 oxidized [2Fe-2S] ferredoxin

Protein in Bacillus amyloliquefaciens: gene clbA, a cfr-like gene [Hansen 2012]; A0A4V7TJX0 [Fitzsimmons 2016]
Natural substrates and products in Bacillus amyloliquefaciens: 2 S-adenosyl-L-methionine + adenine2503 in 23S rRNA -> S-adenosyl-L-homocysteine + L-methionine + 5'-deoxyadenosine + 8-methyladenine2503 in 23S rRNA [Hansen 2012]; 2 S-adenosyl-L-methionine + adenine2503 in 23S rRNA + 2 reduced [2Fe-2S] ferredoxin -> S-adenosyl-L-homocysteine + L-methionine + 5'-deoxyadenosine + 8-methyladenine2503 in 23S rRNA + 2 oxidized [2Fe-2S] ferredoxin [Fitzsimmons 2016]
Substrates and products in Bacillus amyloliquefaciens: 2 S-adenosyl-L-methionine + adenine2503 in 23S rRNA -> S-adenosyl-L-homocysteine + L-methionine + 5'-deoxyadenosine + 8-methyladenine2503 in 23S rRNA (product: verification of RNA methylation at A2503 in 23S rRNA by primer extension method) [Hansen 2012]; kinetic analysis of methylation of a 155mer rRNA substrate by Cfr enzymes under limiting and under excess substrate conditions initiated with a protein-based reductant, substrate sequence, overview [Fitzsimmons 2016]
Cofactors in Bacillus amyloliquefaciens: S-adenosyl-L-methionine [Hansen 2012, Fitzsimmons 2016]; reduced [2Fe-2S] ferredoxin [Fitzsimmons 2016]
Metals and ions in Bacillus amyloliquefaciens: Mg2+ (required) [Fitzsimmons 2016]
KM in Bacillus amyloliquefaciens: kinetic analysis, overview [Fitzsimmons 2016]
Function in Bacillus amyloliquefaciens: evolution (ClbA acts via the same mechanism as the Cfr methyltransferase) [Hansen 2012]; physiological function (ClbA confers resistance to antibiotics, florfenicol, clindamycin, linezolid, tiamulin, and streptogramin A/streptogramin B, to the cell, also when expressed in Escherichia coli strain AS19, overview) [Hansen 2012]; evolution (analysis of RNA methylation by phylogenetically diverse Cfr radical SAM enzymes reveals an ironbinding accessory domain in a clostridial enzyme. Sequence comparisons and phylogenetic analysis and tree, overview. Cfr homologues from Bacillus amyloliquefaciens, Enterococcus faecalis, Paenibacillus lautus, and Clostridioides difficile act as C8 adenine RNA methylases in biochemical assays) [Fitzsimmons 2016]; physiological function (Cfr is a radical S-adenosylmethionine (SAM) RNA methylase linked to multidrug antibiotic resistance in bacterial pathogens. It catalyzes a chemically challenging C-C bond-forming reaction to methylate C8 of A2503 (Escherichia coli numbering) of 23S rRNA during ribosome assembly) [Fitzsimmons 2016]
pH optimum in Bacillus amyloliquefaciens: 8 (assay at) [Fitzsimmons 2016]
Temperature optimum in Bacillus amyloliquefaciens: 37 °C (assay at) [Fitzsimmons 2016]
Cloning in Bacillus amyloliquefaciens: gene clbA, DNA and amino acid sequence determination and analysis, phylogenetic analysis, expression in Escherichia coli strain AS19 using plasmid pLJ10 [Hansen 2012]; gene cfr, sequence comparisons and phylogenetic analysis and tree, overview [Fitzsimmons 2016]
Names used in Bacillus amyloliquefaciens: ClbA [Hansen 2012]; Ba Cfr [Fitzsimmons 2016]; C8 adenine RNA methylase [Fitzsimmons 2016]; Cfr [Fitzsimmons 2016]

Protein in Mammaliicoccus sciuri: cfr (Q9FBG4) (gene cfr) [Atkinson 2013]; cfr (Q9FBG4) [Challand 2013]
Reaction and mechanism in Mammaliicoccus sciuri: 2 S-adenosyl-L-methionine + adenine2503 in 23S rRNA + 2 reduced [2Fe-2S] ferredoxin = S-adenosyl-L-homocysteine + L-methionine + 5'-deoxyadenosine + 8-methyladenine2503 in 23S rRNA + 2 oxidized [2Fe-2S] ferredoxin (the enzyme uses a mechanism involving radical S-adenosyl methionine to methylate RNA via an intermediate with a methylated cysteine in the enzyme and a transient cross-linking to the RNA) [Atkinson 2013]
Natural substrates and products in Mammaliicoccus sciuri: 2 S-adenosyl-L-methionine + adenine2503 in 23S rRNA + 2 reduced [4Fe-4S] ferredoxin -> S-adenosyl-L-homocysteine + L-methionine + 5'-deoxyadenosine + 8-methyladenine2503 in 23S rRNA + 2 oxidized [4Fe-4S] ferredoxin [Atkinson 2013]; S-adenosyl-L-methionine + adenine2503 in 23S rRNA + reduced [2Fe-2S] ferredoxin -> S-adenosyl-L-homocysteine + L-methionine + 5'-deoxyadenosine + 8-methyladenine2503 in 23S rRNA + oxidized [2Fe-2S] ferredoxin [Challand 2013]
Cofactors in Mammaliicoccus sciuri: S-adenosyl-L-methionine [Atkinson 2013]; [4Fe-4S]-center (the enzyme contains a [4Fe-4S] cluster) [Challand 2013]
Function in Mammaliicoccus sciuri: evolution (the cfr gene can be horizontally transferred to its hosts, as it is always found either on plasmids or together with insertion sequences. The cfr gene with only minor sequence differences are found worldwide in various bacteria isolated from humans and animals. Comparative sequence analysis identifies differentially conserved residues that indicate functional sequence divergence between the two classes of Cfr and RlmN-like sequences. The enzymes are homologous and use the same mechanism involving radical S-adenosyl methionine to methylate RNA via an intermediate involving a methylated cysteine in the enzyme and a transient cross-linking to the RNA, but they differ in which carbon atom in the adenine they methylate. The differentiation between the two classes is supported by experimental evidence from antibiotic resistance, primer extensions, and mass spectrometry. The Cfr- and RlmN-specific conserved sites provide a very good indication of whether a gene is Cfr-like or RlmN-like. Most bacteria have an rlmN-like gene and that all those that have a cfr-like gene also have an rlmN-like gene, evolutionary aspects of the bacterial distribution of Cfr and RlmN-like enzymes, overview) [Atkinson 2013]; physiological function (the Cfr methyltransferase primarily methylates C-8 in A2503 of 23S rRNA in the peptidyl transferase region of bacterial ribosomes. Enzyme Cfr confers resistance to antibiotics binding to the peptidyl transferase center on the ribosome, defining a PhLOPSa phenotype that reflects resistance to phenicol, lincosamide, oxazolidinone, pleuromutilin, and streptogramin A antibiotic classes. Cfr also provides resistance to some large macrolide antibiotics. The cfr gene is thus a health threat when spreading in pathogenic bacteria because many clinically important antibiotics become useless for treatment) [Atkinson 2013]
Variants in Mammaliicoccus sciuri: C338A (the mutant binds S-adenosyl-L-methionine with wild type affinity, while oxidation of the [4Fe-4S] cluster is not observed) [Challand 2013]
Subunits in Mammaliicoccus sciuri: x * 41085, electrospray mass spectrometry [Challand 2013]; x * 41088, fully methylated protein, calculated from amino acid sequence [Challand 2013]
Molecular weight in Mammaliicoccus sciuri: 41085 Da (x * 41085, electrospray mass spectrometry) [Challand 2013]; 41088 Da (x * 41088, fully methylated protein, calculated from amino acid sequence) [Challand 2013]
Cloning in Mammaliicoccus sciuri: gene cfr, sequence comparisons and phylogenetic analysis, primer extension analysis, cloning and expression in Escherichia coli strains TOP10 and AS19 [Atkinson 2013]; expressed in Escherichia coli Rosetta2(DE3)pLysS cells [Challand 2013]
Names used in Mammaliicoccus sciuri: Cfr methyltransferase [Atkinson 2013]; Cfr [Challand 2013]; radical AdoMet rRNA methyltransferase [Challand 2013]

Protein in Azotobacter vinelandii: isc operon, gene cfr [Booth 2010]
Natural substrates and products in Azotobacter vinelandii: 2 S-adenosyl-L-methionine + adenine2503 in 23S rRNA -> S-adenosyl-L-homocysteine + L-methionine + 5'-deoxyadenosine + 8-methyladenine2503 in 23S rRNA (the enzyme methylates the 8 position of 23S rRNA residue A2503 to confer resistance to multiple antibiotic classes acting upon the large subunit of the bacterial ribosome) [Booth 2010]
Substrates and products in Azotobacter vinelandii: 2 S-adenosyl-L-methionine + adenine2503 in 23S rRNA -> S-adenosyl-L-homocysteine + L-methionine + 5'-deoxyadenosine + 8-methyladenine2503 in 23S rRNA (in the presence of sodium dithionite reconstituted Cfr is both reducible and able to cleave S-adenosyl-L-methionine to 5'-deoxyadeonsine, DOA) [Booth 2010]
Cofactors in Azotobacter vinelandii: S-adenosyl-L-methionine [Booth 2010]
Metals and ions in Azotobacter vinelandii: Fe2+ (4Fe-4S cluster. Fe-S clusters are of structural, as well as functional, importance to Cfr. Radical-SAM enzymes use an Fe-S cluster to generate the 5'-deoxyadenosyl radical from SAM, enabling them to modify intrinsically unreactive centres such as adenosine C8. Anaerobic purification from Azotobacter vinelandii Cfr) [Booth 2010]
Activators (+) in Azotobacter vinelandii: Sodium dithionite [Booth 2010]
Function in Azotobacter vinelandii: physiological function (the enzyme methylates the 8 position of 23S rRNA residue A2503 to confer resistance to multiple antibiotic classes acting upon the large subunit of the bacterial ribosome. Radical-SAM enzymes use an Fe-S cluster to generate the 5'-deoxyadenosyl radical from SAM, enabling them to modify intrinsically unreactive centres such as adenosine C8) [Booth 2010]
Subunits in Azotobacter vinelandii: monomer (Cfr in solution, secondary structure analysis, circular dichroism spectroscopy and analytical gel filtration, overview) [Booth 2010]
pH optimum in Azotobacter vinelandii: 9.5 (assay at) [Booth 2010]
Temperature optimum in Azotobacter vinelandii: 37 °C (assay at) [Booth 2010]
Cloning in Azotobacter vinelandii: gene cfr, operon isc, co-expression with isc proteins, expression of His6-tagged Cfr under control of an arabinose-inducible promoter in Escherichia coli strain BL21Star [Booth 2010]
Purification in Azotobacter vinelandii: recombinant His6-tagged Cfr from Escherichia coli strain BL21Star by nickel affinity chromatography and gel filtration [Booth 2010]
Names used in Azotobacter vinelandii: Cfr [Booth 2010]; radical-S-adenosyl-L-methionine enzyme [Booth 2010]; radical-SAM enzyme [Booth 2010]; radical-SAM rRNA methyltransferase [Booth 2010]

Protein in Enterococcus faecalis: A0A2Z6BLR4 [Fitzsimmons 2016]
Natural substrates and products in Enterococcus faecalis: 2 S-adenosyl-L-methionine + adenine2503 in 23S rRNA + 2 reduced [2Fe-2S] ferredoxin -> S-adenosyl-L-homocysteine + L-methionine + 5'-deoxyadenosine + 8-methyladenine2503 in 23S rRNA + 2 oxidized [2Fe-2S] ferredoxin [Fitzsimmons 2016]
Substrates and products in Enterococcus faecalis: kinetic analysis of methylation of a 155mer rRNA substrate by Cfr enzymes under limiting and under excess substrate conditions initiated with a protein-based reductant, substrate sequence, overview [Fitzsimmons 2016]
Cofactors in Enterococcus faecalis: reduced [2Fe-2S] ferredoxin [Fitzsimmons 2016]; S-adenosyl-L-methionine [Fitzsimmons 2016]
Metals and ions in Enterococcus faecalis: Mg2+ (required) [Fitzsimmons 2016]
KM in Enterococcus faecalis: kinetic analysis, overview [Fitzsimmons 2016]
Function in Enterococcus faecalis: evolution (analysis of RNA methylation by phylogenetically diverse Cfr radical SAM enzymes reveals an ironbinding accessory domain in a clostridial enzyme. Sequence comparisons and phylogenetic analysis and tree, overview. Cfr homologues from Bacillus amyloliquefaciens, Enterococcus faecalis, Paenibacillus lautus, and Clostridioides difficile act as C8 adenine RNA methylases in biochemical assays) [Fitzsimmons 2016]; physiological function (Cfr is a radical S-adenosylmethionine (SAM) RNA methylase linked to multidrug antibiotic resistance in bacterial pathogens. It catalyzes a chemically challenging C-C bond-forming reaction to methylate C8 of A2503 (Escherichia coli numbering) of 23S rRNA during ribosome assembly) [Fitzsimmons 2016]
pH optimum in Enterococcus faecalis: 8 (assay at) [Fitzsimmons 2016]
Temperature optimum in Enterococcus faecalis: 37 °C (assay at) [Fitzsimmons 2016]
Cloning in Enterococcus faecalis: gene cfr, sequence comparisons and phylogenetic analysis and tree, overview [Fitzsimmons 2016]
Names used in Enterococcus faecalis: C8 adenine RNA methylase [Fitzsimmons 2016]; Cfr [Fitzsimmons 2016]; Ef Cfr [Fitzsimmons 2016]

Protein in Paenibacillus lautus: D3EIG6 [Fitzsimmons 2016]
Natural substrates and products in Paenibacillus lautus: 2 S-adenosyl-L-methionine + adenine2503 in 23S rRNA + 2 reduced [2Fe-2S] ferredoxin -> S-adenosyl-L-homocysteine + L-methionine + 5'-deoxyadenosine + 8-methyladenine2503 in 23S rRNA + 2 oxidized [2Fe-2S] ferredoxin [Fitzsimmons 2016]
Substrates and products in Paenibacillus lautus: kinetic analysis of methylation of a 155mer rRNA substrate by Cfr enzymes under limiting and under excess substrate conditions initiated with a protein-based reductant, substrate sequence, overview [Fitzsimmons 2016]
Cofactors in Paenibacillus lautus: reduced [2Fe-2S] ferredoxin [Fitzsimmons 2016]; S-adenosyl-L-methionine [Fitzsimmons 2016]
Metals and ions in Paenibacillus lautus: Mg2+ (required) [Fitzsimmons 2016]
KM in Paenibacillus lautus: kinetic analysis, overview [Fitzsimmons 2016]
Function in Paenibacillus lautus: evolution (analysis of RNA methylation by phylogenetically diverse Cfr radical SAM enzymes reveals an ironbinding accessory domain in a clostridial enzyme. Sequence comparisons and phylogenetic analysis and tree, overview. Cfr homologues from Bacillus amyloliquefaciens, Enterococcus faecalis, Paenibacillus lautus, and Clostridioides difficile act as C8 adenine RNA methylases in biochemical assays) [Fitzsimmons 2016]; physiological function (Cfr is a radical S-adenosylmethionine (SAM) RNA methylase linked to multidrug antibiotic resistance in bacterial pathogens. It catalyzes a chemically challenging C-C bond-forming reaction to methylate C8 of A2503 (Escherichia coli numbering) of 23S rRNA during ribosome assembly) [Fitzsimmons 2016]
pH optimum in Paenibacillus lautus: 8 (assay at) [Fitzsimmons 2016]
Temperature optimum in Paenibacillus lautus: 37 °C (assay at) [Fitzsimmons 2016]
Cloning in Paenibacillus lautus: gene cfr, sequence comparisons and phylogenetic analysis and tree, overview [Fitzsimmons 2016]
Names used in Paenibacillus lautus: C8 adenine RNA methylase [Fitzsimmons 2016]; Cfr [Fitzsimmons 2016]; Pl Cfr [Fitzsimmons 2016]

Protein in Enterocloster bolteae: studied in [Candela 2017]
Natural substrates and products in Enterocloster bolteae: 2 S-adenosyl-L-methionine + adenine2503 in 23S rRNA + 2 reduced [2Fe-2S] ferredoxin -> S-adenosyl-L-homocysteine + L-methionine + 5'-deoxyadenosine + 8-methyladenine2503 in 23S rRNA + 2 oxidized [2Fe-2S] ferredoxin [Candela 2017]
Cofactors in Enterocloster bolteae: reduced [2Fe-2S] ferredoxin [Candela 2017]; S-adenosyl-L-methionine [Candela 2017]
Function in Enterocloster bolteae: evolution (cfr(C) is part of a putative 24 kb-transposon, which generated a detectable circular intermediate. An element differing by a single nucleotide is found in Clostridium difficile DA00203 from GenBank data, consistent with a recent horizontal transfer) [Candela 2017]; physiological function (Clostridium bolteae strain 90B3 is multiresistant to various antibiotics including ampicillin, as well as to linezolid, florfenicol, streptogramin A, and tiamulin due to methylation of 23S rRNA at A2503) [Candela 2017]
Expression in Enterocloster bolteae: gene cfr(C) is similarly expressed in absence or presence of either chloramphenicol, clindamycin, or linezolid [Candela 2017]
Cloning in Enterocloster bolteae: gene cfr(C), DNA and amino acid sequence determination and analysis, quantitative RT-PCR expression analysis, cfr(C) is constitutively transcribed, gene cfr(C) is part of a putative 24 kb-transposon, which generates a detectable circular intermediate [Candela 2017]
Names used in Enterocloster bolteae: antibiotic resistance protein [Candela 2017]; Cfr [Candela 2017]; radical S-adenosylmethionine methylase [Candela 2017]; RS methylase [Candela 2017]

Protein in Escherichia coli K-12: rlmN (P36979) [Giessing 2009]
Natural substrates and products in Escherichia coli K-12: Cfr confers a phenotype with resistance to phenicols, lincosamides, oxazolidinones, pleuromutilins, and streptogramin A antibiotics. Methylation of position 8 is the dominant antibiotic resistance determinant, but indigenous modification at position 2 also contributes to low-level resistance [Giessing 2009]
Substrates and products in Escherichia coli K-12: 2 S-adenosyl-L-methionine + adenine2503 in 23S rRNA -> S-adenosyl-L-homocysteine + L-methionine + 5'-deoxyadenosine + 8-methyladenine2503 in 23S rRNA [Giessing 2009]
Function in Escherichia coli K-12: physiological function (Cfr confers a phenotype with resistance to phenicols, lincosamides, oxazolidinones, pleuromutilins, and streptogramin A antibiotics. The RlmN knock out strain JW2501-1 is less sensitive to the antibiotics than standard laboratory strain HB101) [Giessing 2009]
Variants in Escherichia coli K-12: C113A (no significant reduction in activity) [Giessing 2009]; C115A (mutation of the cysteines in the presumed radical S-adenosyl-L-methionine motif CxxxCxxC abolishes Cfr activity) [Giessing 2009]; C119A (mutation of the cysteines in the presumed radical S-adenosyl-L-methionine motif CxxxCxxC abolishes Cfr activity) [Giessing 2009]; C122A (mutation of the cysteines in the presumed radical S-adenosyl-L-methionine motif CxxxCxxC abolishes Cfr activity) [Giessing 2009]
Names used in Escherichia coli K-12: Cfr [Giessing 2009]

Protein in Alkalihalobacillus clausii: cfr (Q5WJ42) (or strain domuvar, gene clbC, a cfr-like gene) [Hansen 2012]
Natural substrates and products in Alkalihalobacillus clausii: 2 S-adenosyl-L-methionine + adenine2503 in 23S rRNA -> S-adenosyl-L-homocysteine + L-methionine + 5'-deoxyadenosine + 8-methyladenine2503 in 23S rRNA [Hansen 2012]
Substrates and products in Alkalihalobacillus clausii: 2 S-adenosyl-L-methionine + adenine2503 in 23S rRNA -> S-adenosyl-L-homocysteine + L-methionine + 5'-deoxyadenosine + 8-methyladenine2503 in 23S rRNA (product: verification of RNA methylation at A2503 in 23S rRNA by primer extension method) [Hansen 2012]
Cofactors in Alkalihalobacillus clausii: S-adenosyl-L-methionine [Hansen 2012]
Function in Alkalihalobacillus clausii: evolution (ClbC acts via the same mechanism as the Cfr methyltransferase) [Hansen 2012]; physiological function (ClbC confers resistance to antibiotics, florfenicol, clindamycin, linezolid, tiamulin, and streptogramin A/streptogramin B, to the cell, also when expressed in Escherichia coli strain AS19, overview) [Hansen 2012]
Cloning in Alkalihalobacillus clausii: gene clbC, DNA and amino acid sequence determination and analysis, phylogenetic analysis, expression in Escherichia coli strain AS19 using plasmid pLJ10 [Hansen 2012]
Names used in Alkalihalobacillus clausii: ClbC [Hansen 2012]

Protein in Brevibacillus brevis: cfr (C0ZJA6) (gene clbB, a cfr-like gene) [Hansen 2012]
Natural substrates and products in Brevibacillus brevis: 2 S-adenosyl-L-methionine + adenine2503 in 23S rRNA -> S-adenosyl-L-homocysteine + L-methionine + 5'-deoxyadenosine + 8-methyladenine2503 in 23S rRNA [Hansen 2012]
Substrates and products in Brevibacillus brevis: 2 S-adenosyl-L-methionine + adenine2503 in 23S rRNA -> S-adenosyl-L-homocysteine + L-methionine + 5'-deoxyadenosine + 8-methyladenine2503 in 23S rRNA (product: verification of RNA methylation at A2503 in 23S rRNA by primer extension method) [Hansen 2012]
Cofactors in Brevibacillus brevis: S-adenosyl-L-methionine [Hansen 2012]
Function in Brevibacillus brevis: evolution (ClbB acts via the same mechanism as the Cfr methyltransferase) [Hansen 2012]; physiological function (ClbB confers resistance to antibiotics, florfenicol, clindamycin, linezolid, tiamulin, and streptogramin A/streptogramin B, to the cell, also when expressed in Escherichia coli strain AS19, overview) [Hansen 2012]
Cloning in Brevibacillus brevis: gene clbB, DNA and amino acid sequence determination and analysis, phylogenetic analysis, expression in Escherichia coli strain AS19 using plasmid pLJ10 [Hansen 2012]
Names used in Brevibacillus brevis: ClbB [Hansen 2012]

Protein in Staphylococcus sp.: clinical isolate [Pakula 2017]
Natural substrates and products in Staphylococcus sp.: 2 S-adenosyl-L-methionine + adenine2503 in 23S rRNA + 2 reduced [2Fe-2S] ferredoxin -> S-adenosyl-L-homocysteine + L-methionine + 5'-deoxyadenosine + 8-methyladenine2503 in 23S rRNA + 2 oxidized [2Fe-2S] ferredoxin [Pakula 2017]
Cofactors in Staphylococcus sp.: S-adenosyl-L-methionine [Pakula 2017]
Function in Staphylococcus sp.: metabolism (several groups of antibiotics inhibit bacterial growth by binding to bacterial ribosomes. Mutations in ribosomal protein L3 have been associated with resistance to linezolid and tiamulin, which both bind at the peptidyl transferase center in the ribosome. Resistance to these and other antibiotics also occurs through methylation of 23S rRNA at position A2503 by the methyltransferase Cfr. The resistance from Cfr is, in all cases, stronger than the effects of the L3 mutations, but various effects are obtained with the combinations of Cfr and L3 mutations ranging from a synergistic to an antagonistic effect. Linezolid and tiamulin susceptibility vary greatly among the L3 mutations, while no significant effects on florfenicol and Q-D susceptibility are seen. Relative positions of L3 mutations, methylation of the 23S rRNA at position A2503, and antibiotics, three-dimensional structure model, overview. Analysis of antibiotic susceptibilities of the L3 mutant strains with and without Cfr expression) [Pakula 2017]; physiological function (the cfr gene encodes an rRNA methyltransferase that adds a methyl group at the C-8 position of 23S rRNA nucleotide A2503 at the peptidyl transferase center (PTC) in the ribosome. This m8A2503 modification confers resistance to more than six classes of antibiotics that bind at overlapping nonidentical sites at the PTC) [Pakula 2017]
Cloning in Staphylococcus sp.: a plasmid-borne cfr geneis transfromed into a uL3-depleted Escherichia coli strain containing either wild-type L3 or L3 with one of seven mutations, G147R, Q148F, N149S, N149D, N149R, Q150L, or T151P, expressed from plasmid-carried rplC genes. The L3 mutations are well tolerated, with small to moderate growth rate decreases. The presence of Cfr has a very minor influence on the growth rate. The transformants show resistance to linezolid, tiamulin, florfenicol, and Synercid (a combination of quinupristin and dalfopristin [Q-D]) [Pakula 2017]
Names used in Staphylococcus sp.: Cfr [Pakula 2017]; Cfr methyltransferase [Pakula 2017]

Protein in Bacillus amyloliquefaciens FZB42: gene clbA, a cfr-like gene [Hansen 2012]
Natural substrates and products in Bacillus amyloliquefaciens FZB42: 2 S-adenosyl-L-methionine + adenine2503 in 23S rRNA -> S-adenosyl-L-homocysteine + L-methionine + 5'-deoxyadenosine + 8-methyladenine2503 in 23S rRNA [Hansen 2012]
Substrates and products in Bacillus amyloliquefaciens FZB42: 2 S-adenosyl-L-methionine + adenine2503 in 23S rRNA -> S-adenosyl-L-homocysteine + L-methionine + 5'-deoxyadenosine + 8-methyladenine2503 in 23S rRNA (product: verification of RNA methylation at A2503 in 23S rRNA by primer extension method) [Hansen 2012]

Protein in Brevibacillus brevis NBRC 100599: cfr (C0ZJA6) (gene clbB, a cfr-like gene) [Hansen 2012]
Natural substrates and products in Brevibacillus brevis NBRC 100599: 2 S-adenosyl-L-methionine + adenine2503 in 23S rRNA -> S-adenosyl-L-homocysteine + L-methionine + 5'-deoxyadenosine + 8-methyladenine2503 in 23S rRNA [Hansen 2012]
Substrates and products in Brevibacillus brevis NBRC 100599: 2 S-adenosyl-L-methionine + adenine2503 in 23S rRNA -> S-adenosyl-L-homocysteine + L-methionine + 5'-deoxyadenosine + 8-methyladenine2503 in 23S rRNA (product: verification of RNA methylation at A2503 in 23S rRNA by primer extension method) [Hansen 2012]

Protein in Clostridioides difficile DF11: clinical isolate from Mexico [Stojkovic 2019]
Natural substrates and products in Clostridioides difficile DF11: 2 S-adenosyl-L-methionine + adenine2503 in 23S rRNA + 2 reduced [2Fe-2S] ferredoxin -> S-adenosyl-L-homocysteine + L-methionine + 5'-deoxyadenosine + 8-methyladenine2503 in 23S rRNA + 2 oxidized [2Fe-2S] ferredoxin [Stojkovic 2019]
Substrates and products in Clostridioides difficile DF11: in vitro assays with Escherichia coli RNA [Stojkovic 2019]

Protein in Bacillus amyloliquefaciens DSM-7: A0A4V7TJX0 [Fitzsimmons 2016]
Natural substrates and products in Bacillus amyloliquefaciens DSM-7: 2 S-adenosyl-L-methionine + adenine2503 in 23S rRNA + 2 reduced [2Fe-2S] ferredoxin -> S-adenosyl-L-homocysteine + L-methionine + 5'-deoxyadenosine + 8-methyladenine2503 in 23S rRNA + 2 oxidized [2Fe-2S] ferredoxin [Fitzsimmons 2016]
Substrates and products in Bacillus amyloliquefaciens DSM-7: kinetic analysis of methylation of a 155mer rRNA substrate by Cfr enzymes under limiting and under excess substrate conditions initiated with a protein-based reductant, substrate sequence, overview [Fitzsimmons 2016]

Protein in Clostridioides difficile QCD63q42: cfr (V5ZEQ2) [Fitzsimmons 2016]
Natural substrates and products in Clostridioides difficile QCD63q42: 2 S-adenosyl-L-methionine + adenine2503 in 23S rRNA + 2 reduced [2Fe-2S] ferredoxin -> S-adenosyl-L-homocysteine + L-methionine + 5'-deoxyadenosine + 8-methyladenine2503 in 23S rRNA + 2 oxidized [2Fe-2S] ferredoxin [Fitzsimmons 2016]
Substrates and products in Clostridioides difficile QCD63q42: kinetic analysis of methylation of a 155mer rRNA substrate by Cfr enzymes under limiting and under excess substrate conditions initiated with a protein-based reductant, substrate sequence, overview [Fitzsimmons 2016]

Protein in Enterococcus faecalis TX0645: A0A2Z6BLR4 [Fitzsimmons 2016]
Natural substrates and products in Enterococcus faecalis TX0645: 2 S-adenosyl-L-methionine + adenine2503 in 23S rRNA + 2 reduced [2Fe-2S] ferredoxin -> S-adenosyl-L-homocysteine + L-methionine + 5'-deoxyadenosine + 8-methyladenine2503 in 23S rRNA + 2 oxidized [2Fe-2S] ferredoxin [Fitzsimmons 2016]
Substrates and products in Enterococcus faecalis TX0645: kinetic analysis of methylation of a 155mer rRNA substrate by Cfr enzymes under limiting and under excess substrate conditions initiated with a protein-based reductant, substrate sequence, overview [Fitzsimmons 2016]

Protein in Paenibacillus lautus Y412MC10: D3EIG6 [Fitzsimmons 2016]
Natural substrates and products in Paenibacillus lautus Y412MC10: 2 S-adenosyl-L-methionine + adenine2503 in 23S rRNA + 2 reduced [2Fe-2S] ferredoxin -> S-adenosyl-L-homocysteine + L-methionine + 5'-deoxyadenosine + 8-methyladenine2503 in 23S rRNA + 2 oxidized [2Fe-2S] ferredoxin [Fitzsimmons 2016]
Substrates and products in Paenibacillus lautus Y412MC10: kinetic analysis of methylation of a 155mer rRNA substrate by Cfr enzymes under limiting and under excess substrate conditions initiated with a protein-based reductant, substrate sequence, overview [Fitzsimmons 2016]

Protein in Staphylococcus aureus RN4220: gene cfr [LaMarre 2011]
Natural substrates and products in Staphylococcus aureus RN4220: 2 S-adenosyl-L-methionine + adenine2503 in 23S rRNA -> S-adenosyl-L-homocysteine + L-methionine + 5'-deoxyadenosine + 8-methyladenine2503 in 23S rRNA [LaMarre 2011]

Protein in Clostridioides difficile T10: cfr (V5ZEQ2) (the strain is resistant to erythromycin, chloramphenicol, clindamycin, florfenicol, linezolid, streptogramin A, and tiamulin) [Candela 2017]
Natural substrates and products in Clostridioides difficile T10: 2 S-adenosyl-L-methionine + adenine2503 in 23S rRNA + 2 reduced [2Fe-2S] ferredoxin -> S-adenosyl-L-homocysteine + L-methionine + 5'-deoxyadenosine + 8-methyladenine2503 in 23S rRNA + 2 oxidized [2Fe-2S] ferredoxin [Candela 2017]

Protein in Enterocloster bolteae 90B3: studied in [Candela 2017]
Natural substrates and products in Enterocloster bolteae 90B3: 2 S-adenosyl-L-methionine + adenine2503 in 23S rRNA + 2 reduced [2Fe-2S] ferredoxin -> S-adenosyl-L-homocysteine + L-methionine + 5'-deoxyadenosine + 8-methyladenine2503 in 23S rRNA + 2 oxidized [2Fe-2S] ferredoxin [Candela 2017]

Protein in Staphylococcus aureus CM05: cfr (E1VCY5) (gene cfr, while cfr is typically plasmid borne, in CM05 it is located on the chromosome and is coexpressed with ermB as part of the mlr operon) [Locke 2012]

References:
[Giessing 2009] Giessing, A.M.; Jensen, S.S.; Rasmussen, A.; Hansen, L.H.; Gondela, A.; Long, K.; Vester, B.; Kirpekar, F. Identification of 8-methyladenosine as the modification catalyzed by the radical SAM methyltransferase Cfr that confers antibiotic resistance in bacteria (2009), RNA, 15, 327-336.
[LaMarre 2011] LaMarre, J.M.; Locke, J.B.; Shaw, K.J.; Mankin, A.S. Low fitness cost of the multidrug resistance gene cfr (2011), Antimicrob. Agents Chemother., 55, 3714-3719.
[Locke 2012] Locke, J.B.; Rahawi, S.; Lamarre, J.; Mankin, A.S.; Shaw, K.J. Genetic environment and stability of cfr in methicillin-resistant Staphylococcus aureus CM05 (2012), Antimicrob. Agents Chemother., 56, 332-340.
[Hansen 2012] Hansen, L.H.; Planellas, M.H.; Long, K.S.; Vester, B. The order Bacillales hosts functional homologs of the worrisome cfr antibiotic resistance gene (2012), Antimicrob. Agents Chemother., 56, 3563-3567.
[Booth 2010] Booth, M.P.; Challand, M.R.; Emery, D.C.; Roach, P.L.; Spencer, J. High-level expression and reconstitution of active Cfr, a radical-SAM rRNA methyltransferase that confers resistance to ribosome-acting antibiotics (2010), Protein Expr. Purif., 74, 204-210.
[Atkinson 2013] Atkinson, G.C.; Hansen, L.H.; Tenson, T.; Rasmussen, A.; Kirpekar, F.; Vester, B. Distinction between the Cfr methyltransferase conferring antibiotic resistance and the housekeeping RlmN methyltransferase (2013), Antimicrob. Agents Chemother., 57, 4019-4026.
[Challand 2013] Challand, M.R.; Salvadori, E.; Driesener, R.C.; Kay, C.W.; Roach, P.L.; Spencer, J. Cysteine methylation controls radical generation in the Cfr radical AdoMet rRNA methyltransferase (2013), PLoS ONE, 8, e67979.
[Pakula 2017] Pakula, K.K.; Hansen, L.H.; Vester, B. Combined effect of the Cfr methyltransferase and ribosomal protein L3 mutations on resistance to ribosome-targeting antibiotics (2017), Antimicrob. Agents Chemother., 61, e00862-17 .
[Stojkovic 2019] Stojkovic, V.; Ulate, M.F.; Hidalgo-Villeda, F.; Aguilar, E.; Monge-Cascante, C.; Pizarro-Guajardo, M.; Tsai, K.; Tzoc, E.; Camorlinga, M.; Paredes-Sabja, D.; Quesada-Gomez, C.; Fujimori, D.G.; Rodriguez, C. cfr(B), cfr(C), and a new cfr-like gene, cfr(E), in Clostridium difficile strains recovered across Latin America (2019), Antimicrob. Agents Chemother., 64, e01074-19 .
[Candela 2017] Candela, T.; Marvaud, J.; Nguyen, T.; Lambert, T. A cfr-like gene cfr(C) conferring linezolid resistance is common in Clostridium difficile (2017), Int. J. Antimicrob. Agents, 50, 496-500 .
[Fitzsimmons 2016] Fitzsimmons, C.M.; Fujimori, D.G. Determinants of tRNA recognition by the radical SAM enzyme RlmN (2016), PLoS ONE, 11, e0167298 .